# Eicosanoid metabolism

Organism: Homo sapiens
Source: MitoCarta3.0 (Rath et al. 2021, PMID:33174596)

Members (3):
- MGST3 (microsomal glutathione S-transferase 3): (outer membrane)
- PTGES2 (prostaglandin E synthase 2): (inner membrane)
- PTGR3 (prostaglandin reductase 3)

Parent terms: is a Lipid metabolism
